Predicted human protein complexes, hu.MAP 2.0, confidence level 5 of 5 (1 is the highest)

Complex 02077: GUCY1A2, GUCY1B1, GUCY1A1, TMOD4, MXRA7, MTFR2
Complex 02083: IQSEC2, USP20, APBA2, APBA1, SCML2, CBX7
Complex 02086: FAM131B, NCOA1
Complex 02092: MINPP1, CDCP1, VWA1
Complex 02097: METAP2, EIF2S2, CDC123, EIF2S3, EIF2S1, KDM5B, PLIN5, ABCF1, NSUN5, PSIP1, RBM15, PYM1
Complex 02110: CCDC120, SDCCAG8, KARS1, CPA6, PIN4
Complex 02112: KIF21A, ARRB2, KANK1, ARR3
Complex 02114: SDR16C5, NCOA4, FTH1, FTL
Complex 02119: UNC5CL, NUMBL
Complex 02120: ZNF106, DDX56, UTP18, DDX10, KNOP1, UTP3, BOP1, BMS1
Complex 02121: PSMD9, SAR1A, SAR1B
Complex 02125: PARP4, MAP9, MVP
Complex 02129: TBC1D14, KRT72, TCHH
Complex 02130: FOXD4L1, ZBTB9, FOXD4
Complex 02134: TNFRSF10B, TNFRSF10A, RNF149, CASP8, DDR1, FADD, IL37, UGCG, LSS, FAS
Complex 02137: HEATR1, CNRIP1, IPO13, NOL11, WDR43, UTP15, WDR75, NOL7, MON2, UTP4
Complex 02140: SYCP3, BLK
Complex 02142: TMEM30B, TMEM230, KIRREL1, MAN1A1, PCDH17, IGDCC4, FGFR3, JAM3, SGCE, CA12, TTMP, PRTG
Complex 02143: GPR50, MAS1
Complex 02145: ZSCAN21, ZSCAN23, ZNF232, SCAND3
Complex 02153: GATD1, TRIB3
Complex 02155: ATP1B4, ATP1A4, PGAP6, CHRM3, NOCT
Complex 02156: NOP14, SUSD4, NOC4L, PARN, SLX9, SBF1, DHPS, BYSL
Complex 02157: TIMM8B, ABHD11, YBEY, PDYN
Complex 02158: CHRAC1, CAPN6, POLE3, BAZ1A
Complex 02163: ACKR3, GJB2
Complex 02165: PLEKHO2, ACTR1B, CAPZA1, ACTR10, UGT3A1, ACTR1A, MAP3K6, DCTN1, DCTN4, IFRD2, CAPZB, ERO1A, DCTN3, RCSD1, RAB35, DCTN6, DCTN2, DCTN5, DRC1
Complex 02171: GOLPH3, CHMP3, GMPPA
Complex 02177: DHX32, GDF11, LIPH, TPP1, TTMP
Complex 02178: LIMCH1, IQGAP3, ACTRT1, MYO18A, MYL12B, MYH10, MYL6B, SYNPO, MYH14, MYH9, MYL6
Complex 02188: CCDC120, CNKSR1, IPCEF1, CYTH2, INAVA, CYTIP, CYTH3, CYTH1
Complex 02191: SERPINB1, ARL8A, IBA57, TES
Complex 02192: ZSWIM6, FEM1C, GLMN
Complex 02195: SPTBN5, NLRP11
Complex 02196: SLC4A1AP, GPATCH11, PRKRIP1, SNRNP25, GEMIN5, TXNL4A, SNRPG, RBM11, LSM11, LSM10, AKAP7, SNRPE, CMTR2, SNRPN, SNRPC, ILDR2, DPP8, TUT1, TOE1
Complex 02199: GOLGA7, PRDM10, NBEAL1, TMEFF1, SULF1, DHRS2, SDC2, SDC1, FGF2, SDC4
Complex 02201: DNAJC16, ATP13A1, HLA-DMB, CLPTM1L, SEC61B, RHBDD2, AGPAT1, ABHD12, PTDSS1, BRI3BP, TMEM43, CLCC1, FADS2, FKBP8, HACD3, TCTN2, PTPN1, LMF2, CLN6, ALG9, PIGB
Complex 02208: MBTPS2, IL17RC, ADAM30, MUSK
Complex 02211: FKBP14, COX18, VNN2, FUT9, FZD6
Complex 02213: HNRNPDL, PABPC1L, FAM120A, ZCCHC3, LARP1B, PARP12, MKRN2, PAIP2, PAIP1